Relations of Homo sapiens MIR568 in Comparative Toxicogenomics Database, through Pathway Commons
This database curates links between chemicals and genes. Its gene-to-gene pairs are inferred by rule, often only because both genes are linked to the same chemical, so the cited papers may not show a direct effect.

MIR568 has its expression controlled by BRCA1 [PMID 25522274].
MIR568 is affected by decabromodiphenyl ether [PMID 34166751].